Cyp2c37, cytochrome P450, family 2. subfamily c, polypeptide 37 (Mus musculus)
============================================================

Lipid-related gene in the LIPID MAPS Proteome Database (LMP002609). Gene ID 13096. UniProt P56654.

Synonyms: -
Alternate names: cytochrome P450 2C37; CYPIIC37; cytochrome P450, 2c37
Map Location: 19 C3 19
EC Number: 1.14.14.1
Catalytic Activity: RH + reduced flavoprotein + O(2) = ROH + oxidized flavoprotein + H(2)O.
Cofactor: Name=heme; Xref=ChEBI:CHEBI:30413; Evidence={ECO:0000250};
Function: Metabolizes arachidonic acid to produce 12- hydroxyeicosatetraenoic acid (HETE).
Induction: P450 can be induced to high levels in liver and other tissues by various foreign compounds, including drugs, pesticides, and carcinogens.
Similarity: Belongs to the cytochrome P450 family. {ECO:0000305}.
Subcellular Location: Endoplasmic reticulum membrane; Peripheral membrane protein. Microsome membrane; Peripheral membrane protein.
Tissue Specificity: Liver.
KEGG pathways: Chemical carcinogenesis; Inflammatory mediator regulation of TRP channels; Serotonergic synapse; Steroid hormone biosynthesis
GO function: heme binding (IEA); iron ion binding (IEA)
GO component: endoplasmic reticulum (IEA); membrane (IEA); Faromatase activity (IEA)
Domains: Cytochrome P450; Cytochrome P450, conserved site; Cytochrome P450, E-class, group I